HuR promotes tumor cell phenotype including cell proliferation, survival and metabolism of CRC
Post-transcriptional regulation by HuR in colorectal cancer: impacts on tumor progression and therapeutic strategies. Yilin Shi, et al. Front Immunol. 2025;16(NA). PMC12586015, F3

HuR promotes tumor cell phenotype including cell proliferation, survival and metabolism of CRC. HuR is a key RNA-binding protein that regulates the post-transcriptional expression of numerous genes involved in cell proliferation, survival, and metabolism. HuR enhances the stability of Cyclin D1, c-Myc, and VEGF mRNAs, promoting cell proliferation and accelerating cell cycle progression via the Wnt/β-catenin pathway. Additionally, HuR suppresses the translation of apoptosis-related genes Bcl-2, Bax, and Survivin, thereby enhancing tumor cell survival and inhibiting mitochondrial pathway-mediated Caspase-9/3 activation. Furthermore, HuR facilitates the nuclear export of MMP-9, Snail, and ZEB1 mRNAs, upregulating EMT-related transcription factors, downregulating E-cadherin, and upregulating N-cadherin, ultimately promoting tumor invasion and metastasis. In metabolic regulation, HuR stabilizes the mRNAs of key glycolytic enzymes GLUT1, LDHA, and PKM2, enhancing glycolysis and reinforcing tumor metabolic adaptation via the Warburg effect

Candidate Homo sapiens genes, from OCR of the figure and alias matching: BAX, ZEB1, LDHA
